Pathway: L-histidine biosynthesis
Organism: Paraburkholderia xenovorans (strain LB400)

Class: Amino-acid biosynthesis

Sub-pathway: L-histidine from 5-phospho-alpha-D-ribose 1-diphosphate
Step 1 of 9: ATP phosphoribosyltransferase regulatory subunit, gene hisZ (Bxeno_A2812), UniProt Q13X39
  Location: Cytoplasm
  Function: Required for the first step of histidine biosynthesis. May allow the feedback regulation of ATP phosphoribosyltransferase activity by histidine.
  Evidence for the pathway: by sequence model
Step 2 of 9: Phosphoribosyl-ATP pyrophosphatase, gene hisE (Bxeno_A3989), UniProt Q13TR2, EC 3.6.1.31
  1-(5-phospho-beta-D-ribosyl)-ATP + H2O = 1-(5-phospho-beta-D-ribosyl)-5'-AMP + diphosphate + H(+) [RHEA:22828]
  Location: Cytoplasm
  Evidence for the pathway: by sequence model
Step 4 of 9: 1-(5-phosphoribosyl)-5-[(5-phosphoribosylamino)methylideneamino] imidazole-4-carboxamide isomerase, gene hisA (Bxeno_A3992), UniProt Q13TQ9, EC 5.3.1.16
  1-(5-phospho-beta-D-ribosyl)-5-[(5-phospho-beta-D-ribosylamino)methylideneamino]imidazole-4-carboxamide = 5-[(5-phospho-1-deoxy-D-ribulos-1-ylimino)methylamino]-1-(5-phospho-beta-D-ribosyl)imidazole-4-carboxamide [RHEA:15469]
  Location: Cytoplasm
  Evidence for the pathway: by sequence model
Step 5 of 9: Imidazole glycerol phosphate synthase subunit HisF, gene hisF (Bxeno_A3991), UniProt Q13TR0, EC 4.3.2.10
  5-[(5-phospho-1-deoxy-D-ribulos-1-ylimino)methylamino]-1-(5-phospho-beta-D-ribosyl)imidazole-4-carboxamide + L-glutamine = D-erythro-1-(imidazol-4-yl)glycerol 3-phosphate + 5-amino-1-(5-phospho-beta-D-ribosyl)imidazole-4-carboxamide + L-glutamate + H(+) [RHEA:24793]
  Location: Cytoplasm
  Evidence for the pathway: by sequence model
Step 6 of 9: Imidazoleglycerol-phosphate dehydratase, gene hisB (Bxeno_A3995), UniProt Q13TQ6, EC 4.2.1.19
  D-erythro-1-(imidazol-4-yl)glycerol 3-phosphate = 3-(imidazol-4-yl)-2-oxopropyl phosphate + H2O [RHEA:11040]
  Location: Cytoplasm
  Evidence for the pathway: by sequence model
